Reaction: L-1-phosphatidyl-inositols (MNXM1105988) + H2O (WATER) = DIACYLGLYCEROL (MNXM1108365) + 1D-myo-inositol 1-phosphate (MNXM1364687) + H(+) (MNXM1)
Mass and charge balanced.
Compounds:
- L-1-phosphatidyl-inositols (MNXM1105988; seedM:cpd27343), C11H16O13P*2, charge -1, SMILES [*]C(=O)OC[C@H](COP(=O)([O-])O[C@@H]1[C@H](O)[C@H](O)[C@@H](O)[C@H](O)[C@H]1O)OC([*])=O
- H2O (WATER; mnx:WATER), H2O, charge 0, SMILES [H]O[H]
- DIACYLGLYCEROL (MNXM1108365; seedM:cpd26855), C5H6O5*2, charge 0, SMILES [*]C(=O)OCC(CO)OC([*])=O
- 1D-myo-inositol 1-phosphate (MNXM1364687; chebi:58433), C6H11O9P, charge -2, SMILES O=P([O-])([O-])O[C@@H]1[C@H](O)[C@H](O)[C@@H](O)[C@H](O)[C@H]1O
- H(+) (MNXM1; mnx:PROTON), H, charge 1, SMILES [H+]

The same reaction in each source database:
- ModelSEED: H2O + L-1-phosphatidyl-inositols = H+ + Inositol 1-phosphate + DIACYLGLYCEROL

Names: phosphoinositide phospholipase C
EC numbers: 3.1.4.11 (phosphoinositide phospholipase C)
Source identifiers: ModelSEED rxn43382
MetaNetX MNXR185117
